Curated chemical-gene interactions, Comparative Toxicogenomics Database (part 40 of 50)
Organism: Mus musculus

- Dexamethasone inhibits the reaction [[the compound affects hormone metabolic process] which results in decreased abundance of Corticosterone], in Serum (PMID 37177863)
- [IL10 protein co-treated with the compound] affects hormone metabolic process, in Serum (PMID 37177863)
- [[IL10 protein co-treated with the compound] affects hormone metabolic process] which results in decreased abundance of Corticosterone, in Serum (PMID 37177863)
- the compound affects hormone metabolic process, in Serum (PMID 37177863)
- [the compound affects hormone metabolic process] which results in decreased abundance of Corticosterone, in Serum (PMID 37177863)
- TLR4 protein affects the reaction [[the compound affects hormone metabolic process] which results in decreased abundance of Corticosterone], in Serum (PMID 37177863)
- TLR4 protein affects the reaction [TNFRSF1A protein affects the reaction [[[IL10 protein co-treated with the compound] affects hormone metabolic process] which results in decreased abundance of Corticosterone]], in Serum (PMID 37177863)
- [TLR4 protein co-treated with TNFRSF1A protein] affects the reaction [[[IL10 protein co-treated with the compound] affects hormone metabolic process] which results in decreased abundance of Corticosterone], in Serum (PMID 37177863)
- [TLR4 protein co-treated with TNFRSF1A protein] affects the reaction [[the compound affects hormone metabolic process] which results in decreased abundance of Corticosterone], in Serum (PMID 37177863)
- TNFRSF1A protein affects the reaction [[[IL10 protein co-treated with the compound] affects hormone metabolic process] which results in decreased abundance of Corticosterone], in Serum (PMID 37177863)
- TNFRSF1A protein affects the reaction [[the compound affects hormone metabolic process] which results in decreased abundance of Corticosterone], in Serum (PMID 37177863)
- [Dietary Fats results in decreased host-mediated regulation of intestinal microbiota composition] which results in increased abundance of the compound, in Serum (PMID 35390440)
- tectorigenin inhibits the reaction [[Dietary Fats results in decreased host-mediated regulation of intestinal microbiota composition] which results in increased abundance of the compound], in Serum (PMID 35390440)
- the compound results in increased hydrogen peroxide biosynthetic process, in Lung (PMID 23921197)
- the compound results in increased hydrogen peroxide biosynthetic process, in Heart (PMID 29743444)
- Resveratrol inhibits the reaction [the compound results in increased hydrogen peroxide biosynthetic process], in Lung (PMID 23921197)
- Rutin promotes the reaction [the compound results in decreased hydrogen peroxide biosynthetic process], in Heart (PMID 29743444)
- the compound affects icosanoid secretion, in Peritoneum, Macrophages (PMID 30301768)
- [the compound affects icosanoid secretion] which results in increased secretion of Thromboxane B2, in Peritoneum, Macrophages (PMID 30301768)
- MJN110 inhibits the reaction [[the compound affects icosanoid secretion] which results in increased secretion of Thromboxane B2], in Peritoneum, Macrophages (PMID 30301768)
- N-methyl-N-((3-(4-pyridinyl)phenyl)methyl)-4'-(aminocarbonyl)(1,1'-biphenyl)-4-yl ester, carbamic acid inhibits the reaction [[the compound affects icosanoid secretion] which results in increased secretion of Thromboxane B2], in Peritoneum, Macrophages (PMID 30301768)
- ginsenoside Re inhibits the reaction [the compound results in increased I-kappaB kinase/NF-kappaB signaling], in Peritoneum, Macrophages (PMID 22849695)
- the compound results in increased I-kappaB kinase/NF-kappaB signaling, in Peritoneum, Macrophages (PMID 22849695)
- 3-methylquercetin inhibits the reaction [the compound results in increased I-kappaB phosphorylation], in Macrophages, Cells, Cultured (PMID 23774260)
- the compound results in increased I-kappaB phosphorylation, in Macrophages, Cells, Cultured (PMID 23774260)
- the compound results in increased I-kappaB phosphorylation, in Cells, Cultured (PMID 23106696)
- the compound results in increased I-kappaB phosphorylation, in Macrophages (PMID 23106696)
- the compound affects the reaction [Adenosine Triphosphate results in increased import into cell], in Bone Marrow, Dendritic Cells, Cells, Cultured (PMID 26068648)
- kaempferol 7-O-glucoside inhibits the reaction [the compound results in increased import into nucleus], in RAW 264.7 Cells (PMID 29470957)
- kaempferol 7-O-glucoside inhibits the reaction [[the compound results in increased import into nucleus] which affects the localization of RELA protein], in RAW 264.7 Cells (PMID 29470957)
- the compound results in increased import into nucleus, in RAW 264.7 Cells (PMID 29470957)
- [the compound results in increased import into nucleus] which affects the localization of RELA protein, in RAW 264.7 Cells (PMID 29470957)
- diallyl trisulfide inhibits the reaction [[the compound co-treated with Uric Acid] results in increased inflammasome complex assembly], in RAW 264.7 Cells (PMID 36796188)
- diallyl trisulfide inhibits the reaction [[the compound co-treated with Uric Acid] results in increased inflammasome complex assembly], in Bone Marrow Cells, Macrophages, Cells, Cultured (PMID 36796188)
- diallyl trisulfide inhibits the reaction [[[the compound co-treated with Uric Acid] results in increased inflammasome complex assembly] promotes the reaction [PYCARD protein binds to CASP1 protein binds to IL1B protein binds to NLRP3 protein]], in RAW 264.7 Cells (PMID 36796188)
- diallyl trisulfide inhibits the reaction [[[the compound co-treated with Uric Acid] results in increased inflammasome complex assembly] promotes the reaction [PYCARD protein binds to IL1B protein binds to CASP1 protein binds to NLRP3 protein]], in Bone Marrow Cells, Macrophages, Cells, Cultured (PMID 36796188)
- [the compound co-treated with Uric Acid] results in increased inflammasome complex assembly, in RAW 264.7 Cells (PMID 36796188)
- [the compound co-treated with Uric Acid] results in increased inflammasome complex assembly, in Bone Marrow Cells, Macrophages, Cells, Cultured (PMID 36796188)
- [[the compound co-treated with Uric Acid] results in increased inflammasome complex assembly] promotes the reaction [PYCARD protein binds to CASP1 protein binds to IL1B protein binds to NLRP3 protein], in RAW 264.7 Cells (PMID 36796188)
- [[the compound co-treated with Uric Acid] results in increased inflammasome complex assembly] promotes the reaction [PYCARD protein binds to IL1B protein binds to CASP1 protein binds to NLRP3 protein], in Bone Marrow Cells, Macrophages, Cells, Cultured (PMID 36796188)
- [[Air Pollutants results in increased abundance of Particulate Matter] which co-treated with the compound] results in increased inflammatory response, in Spleen (PMID 35098763)
- [[Air Pollutants results in increased abundance of Particulate Matter] which co-treated with the compound] results in increased inflammatory response, in Intestines (PMID 35098763)
- [[Air Pollutants results in increased abundance of Particulate Matter] which co-treated with the compound] results in increased inflammatory response, in Kidney (PMID 35098763)
- Cholecalciferol inhibits the reaction [the compound results in increased inflammatory response], in Placenta (PMID 25673501)
- Ethylene Chlorohydrin promotes the reaction [the compound results in increased inflammatory response], in Liver (PMID 26962056)
- goniothalamin inhibits the reaction [the compound results in increased inflammatory response], in Lung (PMID 37477137)
- [Hyaluronic Acid co-treated with Resveratrol] inhibits the reaction [the compound affects inflammatory response], in Chondrocytes, Cells, Cultured (PMID 23595953)
- the compound affects inflammatory response, in Chondrocytes, Cells, Cultured (PMID 23595953)
- [the compound co-treated with ethion] results in increased inflammatory response, in Lung (PMID 30225615)
- [the compound co-treated with Galactosamine] results in increased inflammatory response, in Liver (PMID 32453893)
- [the compound co-treated with Hexachlorocyclohexane] results in increased inflammatory response, in Lung (PMID 28177269)
- [[the compound co-treated with Hexachlorocyclohexane] results in increased inflammatory response] which results in increased leukocyte migration, in Lung (PMID 28177269)
- [the compound co-treated with IFNG protein] results in increased inflammatory response, in Bone Marrow, Macrophages, Cells, Cultured (PMID 34352350)
- the compound results in increased inflammatory response, in Placenta (PMID 25673501)
- the compound results in increased inflammatory response, in Liver (PMID 26962056)
- the compound results in increased inflammatory response, in Heart, Myocardium (PMID 29743444)
- the compound results in increased inflammatory response, in Body Regions (PMID 31870839)
- the compound results in increased inflammatory response, in Lung (PMID 28177269, 30225615, 33109608)
- the compound results in increased inflammatory response, in Spleen (PMID 35098763)
- the compound results in increased inflammatory response, in Intestines (PMID 35098763)
- the compound results in increased inflammatory response, in Kidney (PMID 35098763)
- the compound results in increased inflammatory response, in Brain (PMID 36762617)
- the compound results in increased inflammatory response, in RAW 264.7 Cells (PMID 26571085, 30989865)
- [the compound results in increased inflammatory response] which results in increased leukocyte migration, in Lung, Leukocytes (PMID 28177269)
- MIR99B mRNA affects the reaction [the compound results in increased inflammatory response], in Lung (PMID 33109608)
- NOX4 protein affects the reaction [the compound results in increased inflammatory response], in Brain (PMID 36762617)
- PRDM1 protein inhibits the reaction [the compound results in increased inflammatory response], in Lung (PMID 33109608)
- Rutin inhibits the reaction [the compound results in increased inflammatory response], in Heart, Myocardium (PMID 29743444)
- S-allylcysteine inhibits the reaction [[the compound co-treated with Galactosamine] results in increased inflammatory response], in Liver (PMID 32453893)
- [stearic acid co-treated with the compound] affects inflammatory response, in RAW 264.7 Cells (PMID 33810233)
- Vinyl Chloride metabolite promotes the reaction [the compound results in increased inflammatory response], in Liver (PMID 26962056)
- the compound results in increased innate immune response, in Plasma (PMID 21383241)
- tofacitinib inhibits the reaction [the compound results in increased innate immune response], in Plasma (PMID 21383241)
- bisphenol A promotes the reaction [the compound results in increased interleukin-10 production], in Spleen, Cells (PMID 24189131)
- the compound results in increased interleukin-10 production, in Spleen, Cells (PMID 24189131)
- bisphenol A promotes the reaction [the compound results in increased interleukin-17 production], in Spleen, Cells (PMID 24189131)
- the compound results in increased interleukin-17 production, in Spleen, Cells (PMID 24189131)
- ginsenoside Re inhibits the reaction [the compound results in increased interleukin-1 beta production], in Macrophages, Cell Line (PMID 22494059)
- the compound results in increased interleukin-1 beta production, in Macrophages, Cell Line (PMID 22494059)
- bisphenol A promotes the reaction [the compound results in increased interleukin-2 production], in Spleen, Cells (PMID 24189131)
- the compound results in increased interleukin-2 production, in Spleen, Cells (PMID 24189131)
- [[Colchicine results in decreased intestinal epithelial structure maintenance] which results in increased transepithelial transport] which results in increased abundance of the compound, in Blood (PMID 33002524)
- flavokawain A inhibits the reaction [the compound results in increased JUN phosphorylation], in Macrophages, Cell Line, Tumor (PMID 23727179)
- the compound results in increased JUN phosphorylation, in Macrophages, Cell Line, Tumor (PMID 23727179)
- Acetylcysteine inhibits the reaction [NOX4 protein promotes the reaction [[[the compound co-treated with IFNG1 protein] affects lactate metabolic process] which results in increased abundance of Lactic Acid]], in Microglia, Cell Line, Transformed (PMID 36762617)
- [the compound co-treated with IFNG1 protein] affects lactate metabolic process, in Microglia, Cell Line, Transformed (PMID 36762617)
- [[the compound co-treated with IFNG1 protein] affects lactate metabolic process] which results in increased abundance of Lactic Acid, in Microglia, Cell Line, Transformed (PMID 36762617)
- NOX4 protein promotes the reaction [[[the compound co-treated with IFNG1 protein] affects lactate metabolic process] which results in increased abundance of Lactic Acid], in Microglia, Cell Line, Transformed (PMID 36762617)
- 6-methyl-2-(phenylethynyl)pyridine inhibits the reaction [[the compound co-treated with Galactosamine] results in increased L-aspartate:2-oxoglutarate aminotransferase activity], in Plasma (PMID 19153979)
- Ethylene Chlorohydrin promotes the reaction [the compound results in increased L-aspartate:2-oxoglutarate aminotransferase activity], in Plasma (PMID 31499194)
- [the compound co-treated with Galactosamine] results in increased L-aspartate:2-oxoglutarate aminotransferase activity, in Serum (PMID 32453893)
- [the compound co-treated with Galactosamine] results in increased L-aspartate:2-oxoglutarate aminotransferase activity, in Plasma (PMID 19153979)
- the compound results in increased L-aspartate:2-oxoglutarate aminotransferase activity, in Plasma (PMID 31499194)
- S-allylcysteine inhibits the reaction [[the compound co-treated with Galactosamine] results in increased L-aspartate:2-oxoglutarate aminotransferase activity], in Serum (PMID 32453893)
- Sirolimus inhibits the reaction [Ethylene Chlorohydrin promotes the reaction [the compound results in increased L-aspartate:2-oxoglutarate aminotransferase activity]], in Plasma (PMID 31499194)
- the compound affects learning (PMID 37815058)
- palmatine inhibits the reaction [the compound affects learning] (PMID 37815058)
- 1,1-dimethylbutyl-1-deoxy-Delta(9)-THC inhibits the reaction [the compound results in increased leukocyte cell-cell adhesion], in Cerebral Veins, Endothelial Cells (PMID 22442067)
- 1,1-dimethylbutyl-1-deoxy-Delta(9)-THC inhibits the reaction [the compound results in increased leukocyte cell-cell adhesion], in Cerebral Cortex, Venules, Endothelial Cells (PMID 22442067)
- 1-(4-(1,1-dimethylheptyl)-2,6-dimethoxyphenyl)-3-methylcyclohexanol inhibits the reaction [the compound results in increased leukocyte cell-cell adhesion], in Cerebral Veins, Endothelial Cells (PMID 22442067)
- 1-(4-(1,1-dimethylheptyl)-2,6-dimethoxyphenyl)-3-methylcyclohexanol inhibits the reaction [the compound results in increased leukocyte cell-cell adhesion], in Cerebral Cortex, Venules, Endothelial Cells (PMID 22442067)
- CNR2 protein affects the reaction [1,1-dimethylbutyl-1-deoxy-Delta(9)-THC inhibits the reaction [the compound results in increased leukocyte cell-cell adhesion]], in Cerebral Veins, Endothelial Cells (PMID 22442067)
- CNR2 protein affects the reaction [1-(4-(1,1-dimethylheptyl)-2,6-dimethoxyphenyl)-3-methylcyclohexanol inhibits the reaction [the compound results in increased leukocyte cell-cell adhesion]], in Cerebral Veins, Endothelial Cells (PMID 22442067)
- the compound results in increased leukocyte cell-cell adhesion, in Cerebral Veins, Endothelial Cells (PMID 22442067)
- the compound results in increased leukocyte cell-cell adhesion, in Cerebral Cortex, Venules, Endothelial Cells (PMID 22442067)
- SR 144528 inhibits the reaction [1,1-dimethylbutyl-1-deoxy-Delta(9)-THC inhibits the reaction [the compound results in increased leukocyte cell-cell adhesion]], in Cerebral Veins, Endothelial Cells (PMID 22442067)
- SR 144528 inhibits the reaction [1-(4-(1,1-dimethylheptyl)-2,6-dimethoxyphenyl)-3-methylcyclohexanol inhibits the reaction [the compound results in increased leukocyte cell-cell adhesion]], in Cerebral Veins, Endothelial Cells (PMID 22442067)
- Celecoxib inhibits the reaction [the compound results in increased leukocyte chemotaxis], in Testis, Muscles (PMID 18823975)
- Indomethacin inhibits the reaction [the compound results in increased leukocyte chemotaxis], in Testis, Muscles (PMID 18823975)
- the compound results in increased leukocyte chemotaxis, in Testis, Muscles (PMID 18823975)
- the compound affects leukocyte homeostasis, in Blood (PMID 33865415)
- the compound affects leukocyte homeostasis, in Lung (PMID 33865415)
- [the compound affects leukocyte homeostasis] which affects lymphocyte homeostasis, in Blood, Lymphocytes (PMID 33865415)
- [the compound affects leukocyte homeostasis] which affects neutrophil homeostasis, in Blood, Neutrophils (PMID 33865415)
- [the compound affects leukocyte homeostasis] which affects neutrophil homeostasis, in Lung, Neutrophils (PMID 33865415)
- [the compound co-treated with 2,4-Dichlorophenoxyacetic Acid] affects leukocyte homeostasis, in Lung (PMID 33865415)
- [the compound co-treated with 2,4-Dichlorophenoxyacetic Acid] affects leukocyte homeostasis, in Blood (PMID 33865415)
- [[the compound co-treated with 2,4-Dichlorophenoxyacetic Acid] affects leukocyte homeostasis] which affects lymphocyte homeostasis, in Blood, Lymphocytes (PMID 33865415)
- [[the compound co-treated with 2,4-Dichlorophenoxyacetic Acid] affects leukocyte homeostasis] which affects neutrophil homeostasis, in Lung, Neutrophils (PMID 33865415)
- [[the compound co-treated with 2,4-Dichlorophenoxyacetic Acid] affects leukocyte homeostasis] which affects neutrophil homeostasis, in Blood, Neutrophils (PMID 33865415)
- the compound promotes the reaction [Monocrotaline results in decreased leukocyte homeostasis], in Blood (PMID 22407844)
- the compound promotes the reaction [[Monocrotaline results in decreased leukocyte homeostasis] which results in increased negative regulation of lymphocyte differentiation], in Blood (PMID 22407844)
- [Monocrotaline co-treated with the compound] results in decreased leukocyte homeostasis, in Blood (PMID 22407844)
- [[Monocrotaline co-treated with the compound] results in decreased leukocyte homeostasis] which results in increased negative regulation of granulocyte differentiation, in Blood (PMID 22407844)
- [[Monocrotaline co-treated with the compound] results in decreased leukocyte homeostasis] which results in increased negative regulation of lymphocyte differentiation, in Blood (PMID 22407844)
- CRT 0066101 inhibits the reaction [the compound results in increased leukocyte migration], in Lung (PMID 37182445)
- CRT 0066101 inhibits the reaction [[the compound results in increased leukocyte migration] which results in increased expression of PTPRC protein], in Lung (PMID 37182445)
- the compound results in increased leukocyte migration, in Lung (PMID 37182445)
- [the compound results in increased leukocyte migration] which results in increased expression of PTPRC protein, in Lung (PMID 37182445)
- 3-(3-pyridinyl)-1-(4-pyridinyl)-2-propen-1-one inhibits the reaction [the compound results in increased leukocyte migration involved in inflammatory response], in Heart (PMID 30776389)
- 4-phenylbutyric acid inhibits the reaction [the compound results in increased leukocyte migration involved in inflammatory response], in Pulmonary Alveoli (PMID 28245985)
- alisol B 23-acetate inhibits the reaction [the compound results in increased leukocyte migration involved in inflammatory response], in Heart (PMID 31707400)
- CRT 0066101 inhibits the reaction [the compound results in increased leukocyte migration involved in inflammatory response], in Lung (PMID 37182445)
- cynatratoside-C inhibits the reaction [the compound results in increased leukocyte migration involved in inflammatory response], in Mammary Glands, Animal (PMID 29113806)
- Dexamethasone inhibits the reaction [the compound results in increased leukocyte migration involved in inflammatory response], in Lung (PMID 26363199, 31860763, 33140555)
- Dexamethasone inhibits the reaction [the compound results in increased leukocyte migration involved in inflammatory response], in Mammary Glands, Animal (PMID 34401976)
- Dexmedetomidine inhibits the reaction [the compound results in increased leukocyte migration involved in inflammatory response], in Lung (PMID 38901789)
- eriodictyol inhibits the reaction [the compound results in increased leukocyte migration involved in inflammatory response], in Lung (PMID 31860763)
- evodiamine inhibits the reaction [the compound results in increased leukocyte migration involved in inflammatory response], in Mammary Glands, Animal (PMID 34401976)
- ferulic acid inhibits the reaction [the compound results in increased leukocyte migration involved in inflammatory response], in Lung (PMID 33140555)
- intybin inhibits the reaction [the compound results in increased leukocyte migration involved in inflammatory response], in Lung (PMID 33684389)
- kaempferol inhibits the reaction [the compound results in increased leukocyte migration involved in inflammatory response], in Lung (PMID 30769083)
- kukoamine B inhibits the reaction [the compound results in increased leukocyte migration involved in inflammatory response], in Intestine, Small, Leukocytes (PMID 25665611)
- [the compound co-treated with bavachinin] results in increased leukocyte migration involved in inflammatory response, in Liver (PMID 38969277)
- the compound results in increased leukocyte migration involved in inflammatory response, in Lung (PMID 26363199, 26540118, 30769083)
- the compound results in increased leukocyte migration involved in inflammatory response, in Lung, Pulmonary Alveoli (PMID 11818323)
- the compound results in increased leukocyte migration involved in inflammatory response, in Pulmonary Alveoli (PMID 28245985)
- the compound results in increased leukocyte migration involved in inflammatory response, in Mammary Glands, Animal (PMID 29113806, 34401976)
- the compound results in increased leukocyte migration involved in inflammatory response, in Heart (PMID 30776389, 31707400)
- the compound results in increased leukocyte migration involved in inflammatory response, in Intestine, Small, Leukocytes (PMID 25665611)
- the compound results in increased leukocyte migration involved in inflammatory response, in Kidney (PMID 36807594)
- the compound results in increased leukocyte migration involved in inflammatory response, in Myocardium (PMID 34289745)
- MIR141 inhibits the reaction [the compound results in increased leukocyte migration involved in inflammatory response], in Myocardium (PMID 34289745)
- N-(1,2,3,5,6,7-hexahydro-S-indacen-4-ylcarbamoyl)-4-(2-hydroxy-2-propanyl)-2-furansulfonamide inhibits the reaction [[the compound co-treated with bavachinin] results in increased leukocyte migration involved in inflammatory response], in Liver (PMID 38969277)
- obeticholic acid inhibits the reaction [[triptolide co-treated with the compound] results in increased leukocyte migration involved in inflammatory response], in Liver (PMID 36328986)
- obeticholic acid inhibits the reaction [[[triptolide co-treated with the compound] results in increased leukocyte migration involved in inflammatory response] which results in increased expression of MPO protein], in Liver (PMID 36328986)
- PARP1 protein affects the reaction [the compound results in increased leukocyte migration involved in inflammatory response], in Lung, Pulmonary Alveoli (PMID 11818323)
- [Propofol co-treated with the compound] results in increased leukocyte migration involved in inflammatory response, in Lung (PMID 35953652)
- protocatechuic acid inhibits the reaction [the compound results in increased leukocyte migration involved in inflammatory response], in Kidney (PMID 36807594)
- Saponins inhibits the reaction [the compound results in increased leukocyte migration involved in inflammatory response], in Lung (PMID 26363199)
- [Sevoflurane co-treated with the compound] results in increased leukocyte migration involved in inflammatory response, in Lung (PMID 35953652)
- timosaponin B-II inhibits the reaction [the compound results in increased leukocyte migration involved in inflammatory response], in Lung (PMID 26540118)
- [triptolide co-treated with the compound] results in increased leukocyte migration involved in inflammatory response, in Liver (PMID 36328986)
- [[triptolide co-treated with the compound] results in increased leukocyte migration involved in inflammatory response] which results in increased expression of MPO protein, in Liver (PMID 36328986)
- ethion inhibits the reaction [the compound results in increased leukocyte proliferation], in Blood (PMID 30225615)
- the compound results in increased leukocyte proliferation, in Blood (PMID 30225615)
- [IFNG protein co-treated with the compound] results in increased leukotriene metabolic process, in Macrophages, Cell Line, Tumor (PMID 39688681)
- [[IFNG protein co-treated with the compound] results in increased leukotriene metabolic process] which results in increased secretion of Leukotriene B4, in Macrophages, Cell Line, Tumor (PMID 39688681)
- 3-(4-chlorophenylselanyl)-1-methyl-1H-indole inhibits the reaction [[the compound affects lipid catabolic process] which results in increased abundance of Malondialdehyde], in Prefrontal Cortex (PMID 33038329)
- 3-(4-chlorophenylselanyl)-1-methyl-1H-indole inhibits the reaction [[the compound affects lipid catabolic process] which results in increased abundance of Malondialdehyde], in Hippocampus (PMID 33038329)
- 6-methyl-2-(phenylethynyl)pyridine inhibits the reaction [[the compound co-treated with Galactosamine] results in increased lipid catabolic process], in Liver (PMID 19153979)
- [Air Pollutants results in increased abundance of Particulate Matter] promotes the reaction [[the compound affects lipid catabolic process] which results in increased abundance of Malondialdehyde], in Spleen (PMID 35098763)
- [[Air Pollutants results in increased abundance of Particulate Matter] which co-treated with the compound] affects lipid catabolic process, in Kidney (PMID 35098763)
- [[[Air Pollutants results in increased abundance of Particulate Matter] which co-treated with the compound] affects lipid catabolic process] which results in increased abundance of Malondialdehyde, in Kidney (PMID 35098763)
- Carticaine inhibits the reaction [[the compound affects lipid catabolic process] which results in increased abundance of Malondialdehyde], in Kidney (PMID 32687258)
- cynatratoside-C inhibits the reaction [the compound results in increased lipid catabolic process], in Mammary Glands, Animal (PMID 29113806)
- Dexamethasone inhibits the reaction [[the compound affects lipid catabolic process] which results in increased abundance of Malondialdehyde], in Kidney (PMID 32687258)
- Dexamethasone inhibits the reaction [[the compound affects lipid catabolic process] which results in increased abundance of Malondialdehyde], in Lung (PMID 31860763)
- Dexamethasone inhibits the reaction [the compound results in increased lipid catabolic process], in Lung (PMID 26363199)
- eriodictyol inhibits the reaction [[the compound affects lipid catabolic process] which results in increased abundance of Malondialdehyde], in Lung (PMID 31860763)
- [Ethylene Chlorohydrin co-treated with the compound] results in increased lipid catabolic process, in Liver (PMID 31499194)
- the compound affects lipid catabolic process, in Kidney (PMID 32687258, 35098763)
- the compound affects lipid catabolic process, in Lung (PMID 31860763)
- the compound affects lipid catabolic process, in Spleen (PMID 35098763)
- the compound affects lipid catabolic process, in Prefrontal Cortex (PMID 33038329)
- the compound affects lipid catabolic process, in Hippocampus (PMID 33038329)
- [the compound affects lipid catabolic process] which results in increased abundance of Malondialdehyde, in Kidney (PMID 32687258, 35098763)
- [the compound affects lipid catabolic process] which results in increased abundance of Malondialdehyde, in Lung (PMID 31860763)
- [the compound affects lipid catabolic process] which results in increased abundance of Malondialdehyde, in Spleen (PMID 35098763)
- [the compound affects lipid catabolic process] which results in increased abundance of Malondialdehyde, in Prefrontal Cortex (PMID 33038329)
- [the compound affects lipid catabolic process] which results in increased abundance of Malondialdehyde, in Hippocampus (PMID 33038329)
- [the compound co-treated with Galactosamine] affects lipid catabolic process, in Liver (PMID 32453893)
- [[the compound co-treated with Galactosamine] affects lipid catabolic process] which results in increased abundance of Malondialdehyde, in Liver (PMID 32453893)
- [the compound co-treated with Galactosamine] results in increased lipid catabolic process, in Plasma (PMID 19153979)
- [the compound co-treated with Galactosamine] results in increased lipid catabolic process, in Liver (PMID 30236599)
- the compound results in increased lipid catabolic process, in Lung (PMID 11818323, 23921197, 26363199)
- the compound results in increased lipid catabolic process, in Mammary Glands, Animal (PMID 29113806)
- the compound results in increased lipid catabolic process, in Heart (PMID 29743444)
- the compound results in increased lipid catabolic process, in RAW 264.7 Cells (PMID 30261164)

Compound: Lipopolysaccharides (MeSH D008070)
